Pathway figure: Integrated de novo Analysis of Transcriptional and Metabolic Variations in Salt-Treated Solenostemma argel Desert Plants
Paper: Integrated de novo Analysis of Transcriptional and Metabolic Variations in Salt-Treated Solenostemma argel Desert Plants. Hasan Ahmad, et al. Front Plant Sci. 2021;12:744699. PMC8640078, F6

Caption: DEGs mapped to the plant hormone signaling transduction pathways in the roots of S. argel plants under salt stress conditions. (A) Auxin signaling pathway, (B) ABA signaling pathway, and (C) Cytokinin signaling pathway. The red box indicates up-regulated compared with the control. At the same time, the green box indicates down-regulated compared with the control: the fold change (FC) and P-value ≤ 0.05 are shown in .
